Ergothioneine biosynthesis: steps and enzymes across species

Class: Amino-acid biosynthesis. Curated in 11 organisms.

Members:
- Hercynylcysteine sulfoxide lyase (EC 4.4.1.36), 5 proteins: S-(hercyn-2-yl)-L-cysteine S-oxide + AH2 + H(+) = ergothioneine + pyruvate + A + NH4(+); S-(hercyn-2-yl)-L-cysteine S-oxide + H2O = 2-sulfenohercynine + pyruvate + NH4(+)
- Hercynine oxygenase (EC 1.14.99.50), 4 proteins: gamma-L-glutamyl-L-cysteine + hercynine + O2 = gamma-L-glutamyl-hercynylcysteine S-oxide + H2O
- Glutamate--cysteine ligase EgtA (EC 6.3.2.2), 3 proteins: L-cysteine + L-glutamate + ATP = gamma-L-glutamyl-L-cysteine + ADP + phosphate + H(+)
- Gamma-glutamyl-hercynylcysteine sulfoxide hydrolase (EC 3.5.1.118), 3 proteins: gamma-L-glutamyl-hercynylcysteine S-oxide + H2O = S-(hercyn-2-yl)-L-cysteine S-oxide + L-glutamate
- Histidine N-alpha-methyltransferase (EC 2.1.1.44), 3 proteins: L-histidine + 3 S-adenosyl-L-methionine = hercynine + 3 S-adenosyl-L-homocysteine + 3 H(+)
- Metallopterin-dependent ergothioneine synthase (EC 2.8.1.-), 3 proteins: hercynine + L-cysteine = ergothioneine (thione form) + L-alanine
- Ergothioneine biosynthesis protein A (EC 2.1.1.44, 1.21.3.10), 2 proteins: L-histidine + 3 S-adenosyl-L-methionine = hercynine + 3 S-adenosyl-L-homocysteine + 3 H(+); hercynine + L-cysteine + O2 = S-(hercyn-2-yl)-L-cysteine S-oxide + H2O
- Hercynylcysteine sulfoxide lyase (EC 4.4.1.-), 2 proteins: S-(hercyn-2-yl)-L-cysteine S-oxide + AH2 + H(+) = ergothioneine + pyruvate + A + NH4(+)
- Ergothioneine biosynthesis protein 1 (EC 2.1.1.44, 1.21.3.10), 2 proteins: L-histidine + 3 S-adenosyl-L-methionine = hercynine + 3 S-adenosyl-L-homocysteine + 3 H(+); hercynine + L-cysteine + O2 = S-(hercyn-2-yl)-L-cysteine S-oxide + H2O
